ZXDB (Homo sapiens): relations recorded in Comparative Toxicogenomics Database

ZXDB is affected by 1-fluoro-2,4-dinitrobenzene [PMID 23999411]; 4-(ethoxymethylene)-2-phenyloxazol-5-one [PMID 23999411]; Enterolactone [PMID 19167446]; Lactic Acid [PMID 30851411]; Zinc deficiency [PMID 22171008]; benzo[a]pyrene [PMID 27901495]; bisphenol A [PMID 25181051, 33670352]; butanal [PMID 26079696]; coumarin [PMID 35688186]; coumestrol [PMID 19167446]; cyclosporin A [PMID 25562108]; doxorubicin [PMID 29803840]; ethyl methanesulfonate [PMID 23649840]; quercetin [PMID 21632981]; sodium arsenite [PMID 34032870]; sunitinib [PMID 31533062]; urethane [PMID 28818685]; valproic acid [PMID 23179753, 25192806, 25979313, 29154799].